Organism: Homo sapiens
Source: OmniPath curated transcription factor targets

Targets, with the resources that list them (14):
- CD3G (CD3 gamma subunit of T-cell receptor complex): CollecTRI, DoRothEA, GEREDB, TRRUST; PMID 15879122, 16219537
- CTLA4 (cytotoxic T-lymphocyte associated protein 4): CollecTRI, DoRothEA, ExTRI, HTRI, HTRIdb; PMID 17785820
- IL6 (interleukin 6): CollecTRI, SIGNOR; PMID 17079331
- TERT (telomerase reverse transcriptase): CollecTRI, DoRothEA, DoRothEA-A, ExTRI, HTRI, HTRIdb, TRRUST; PMID 19843528
- ENPP2 (ectonucleotide pyrophosphatase/phosphodiesterase 2): CollecTRI, DoRothEA, ExTRI, NTNU.Curated, TRRUST; PMID 15897878, 22986745
- FOXP3 (forkhead box P3): CollecTRI, DoRothEA, ExTRI, HOCOMOCO, IntAct, NTNU.Curated, TRRUST; PMID 16517728, 17463169, 25126782
- MDM2 (MDM2 proto-oncogene): CollecTRI, DoRothEA, ExTRI, TRRUST; PMID 22787160
- IFNG (interferon gamma): CollecTRI, CytReg, DoRothEA, ExTRI, IntAct, KEGG, TRRUST; PMID 10894164, 11520798, 12836278, 12842891, 15684054, 16237086, 18217957, 18962896 and 5 more
- EGR3 (early growth response 3): CollecTRI, DoRothEA, ExTRI, FANTOM4, KEGG, TRRUST; PMID 9819402
- CD40LG (CD40 ligand): CollecTRI, DoRothEA, DoRothEA-A, ExTRI, HTRI, HTRIdb, PAZAR, TFactS; PMID 17237447, 18719603
- GPC6 (glypican 6): CollecTRI, SIGNOR; PMID 21871017
- PTGS2 (prostaglandin-endoperoxide synthase 2): CollecTRI, ExTRI, KEGG, KEGG-MEDICUS, NTNU.Curated, SIGNOR, TFactS; PMID 18006811, 21871017, 23105117
- CXCL8 (C-X-C motif chemokine ligand 8): CollecTRI, ExTRI, KEGG-MEDICUS; PMID 22531917
- FST (follistatin): CollecTRI, SIGNOR; PMID 15130492

Transcription factor: NFATC2 (nuclear factor of activated T cells 2)
